dimorphecolate biosynthesis (MetaCyc pathway; reactions matched in BKMS-react)

1. [glycerolipid]-oleate + dioxygen + ferrocytochrome b5 + H+ = [glycerolipid]-(9Z,12E)-octadecadienoate + H2O + ferricytochrome b5
   enzyme: acyl-lipid (9+3)-(E)-desaturase (EC 1.14.19.34)
   note: natural substrates, protein
   ids: MetaCyc RXN-8392
2. [glycerolipid]-(9Z,12E)-octadecadienoate + dioxygen + reduced two electron carrier = [glycerolipid]-dimorphecolate + H2O + oxidized electron carrier
   enzyme:  (EC 1.14.99)
   note: natural substrates, generic
   ids: MetaCyc RXN-8393
3. oleoyl-CoA + glycerolipid = [glycerolipid]-oleate + coenzyme A
   enzyme: 1-acylglycerophosphocholine O-acyltransferase (EC 2.3.1.23) [Homo sapiens LPCAT4, MBOAT1, MBOAT2, LPCAT3, LPCAT1, LPCAT2, PRDX6; Mus musculus Lpcat4, Mboat1, Mboat2, Lpcat3, Lpcat1, Lpcat2, Prdx6; Saccharomyces cerevisiae S288C ALE1, SLC1; Arabidopsis thaliana LPEAT1, LPEAT2, LPCAT1, LPCAT2]
   note: natural substrates
   ids: MetaCyc RXN-9670
Gene names in square brackets are Swiss-Prot proteins with that EC number.